MNXR194808: (R)-mandelonitrile lyase

Reaction: cyanide (MNXM1107738) + H(+) (MNXM1) + propanal (MNXM821) = (R)-2-Hydroxybutanenitrile (MNXM1133014)
Mass and charge balanced.
EC numbers: 4.1.2.10 ((R)-mandelonitrile lyase)

The same reaction in each source database:
- SABIO-RK 15348: Propanal + Cyanide = (R)-2-Hydroxybutanenitrile
